SLC22A18AS (Homo sapiens): relations recorded in Comparative Toxicogenomics Database

SLC22A18AS is affected by N(alpha)-methyl-L-tryptophan [PMID 31054353]; Nicotine [PMID 23825647]; Rosiglitazone [PMID 25572481]; S-(1,2-dichlorovinyl)-L-cysteine [PMID 35811015]; Vanadium [PMID 19000753]; aflatoxin B1 [PMID 22100608]; benzo[a]pyrene [PMID 27901495, 32234424]; bisphenol A [PMID 31601247]; carbamazepine [PMID 25979313]; cisplatin [PMID 27392435]; cyclosporin A [PMID 20106945]; lipopolysaccharide [PMID 35811015]; methylisothiazolinone [PMID 31629900]; paracetamol [PMID 29067470]; propofol [PMID 35238236]; valproic acid [PMID 29154799].